diacylglycerolhomoserine (18:1(11Z)/18:1(11Z)) (cpd30253) in ModelSEED biochemistry

Formed in:
- S-Adenosyl-L-methionine + 1,2-Diacyl-sn-glycerol (1,2-di-(11Z)-octadecenoyl, 18:1(11Z)/18:1(11Z)) <=> H+ + 5-Methylthioadenosine + diacylglycerolhomoserine (18:1(11Z)/18:1(11Z)) (rxn34843)
Consumed in:
- 3 S-Adenosyl-L-methionine + diacylglycerolhomoserine (18:1(11Z)/18:1(11Z)) <=> 3 S-Adenosyl-homocysteine + 3 H+ + diacylglyceryl-N,N,N-trimethylhomoserine (18:1(11Z)/18:1(11Z)) (rxn35137)